Caption: Summary of sesquiterpene production in Artemisia annua via the mevalonate (MVA) pathway in the cytosol FPP is highlighted as the key precursor not only for artemisinin synthesis but also for Squalene and other sequiterpenes. The plastidial methyl erythritol phosphate (MEP) pathway that leads to monoterpene production is also included. enzymes in red have been cloned from A. annua and the sesquiterpene synthases and squalene synthases also cloned from A. annua are in blue (DMAPP, dimethylallyl diphosphate; GGPP, geranyl geranyl diphosphate; GPP, geranyl pyrophosphate; GGPS, geranylgeranyl pyrophosphate synthase; IPP, isopentenyl diphosphate; IDI, isopentyl diphosphate isomerase; ABA, abscisic acid; FPS, farnesyl diphosphate synthase; FPP, farnesyl pyrophosphate; AMS, amorpha-4,11-diene synthase; SQS, squalene synthase; GAS, germacrene A synthase; ECS, δ-epicederol synthase; CPS, caryophyllene synthase; FS, beta farnesene synthase).
Paper: Silencing amorpha-4,11-diene synthase Genes in Artemisia annua Leads to FPP Accumulation. Theresa M. Catania, et al. Front Plant Sci. 2018;9:547. PMC5986941, F1
Pathway figure: Summary of sesquiterpene production in Artemisia annua via the mevalonate (MVA) pathway in the cytosol FPP is highlighted as the key precursor not only for artemisinin synthesis but also for Squalene and other sequiterpenes
